Organism: Escherichia coli O1:K1 / APEC

Member: Bifunctional polymyxin resistance protein ArnA, gene arnA (Ecok1_21530), UniProt A1ADA7, EC 2.1.2.13, 1.1.1.305
  UDP-alpha-D-glucuronate + NAD(+) = UDP-beta-L-threo-pentopyranos-4-ulose + CO2 + NADH [RHEA:24702]
  UDP-4-amino-4-deoxy-beta-L-arabinose + (6R)-10-formyltetrahydrofolate = UDP-4-deoxy-4-formamido-beta-L-arabinose + (6S)-5,6,7,8-tetrahydrofolate + H(+) [RHEA:24706]
  Function: Bifunctional enzyme that catalyzes the oxidative decarboxylation of UDP-glucuronic acid (UDP-GlcUA) to UDP-4-keto-arabinose (UDP-Ara4O) and the addition of a formyl group to UDP-4-amino-4-deoxy-L-arabinose (UDP-L-Ara4N) to form UDP-L-4-formamido-arabinose (UDP-L-Ara4FN). The modified arabinose is attached to lipid A and is required for resistance to polymyxin and cationic antimicrobial peptides.
  Evidence for the pathway: by sequence model
Member: UDP-4-amino-4-deoxy-L-arabinose--oxoglutarate aminotransferase, gene arnB (Ecok1_21510), UniProt A1ADA5, EC 2.6.1.87
  UDP-4-amino-4-deoxy-beta-L-arabinose + 2-oxoglutarate = UDP-beta-L-threo-pentopyranos-4-ulose + L-glutamate [RHEA:24710]
  Cofactors: pyridoxal 5'-phosphate
  Evidence for the pathway: by sequence model
Member: Undecaprenyl-phosphate 4-deoxy-4-formamido-L-arabinose transferase, gene arnC (Ecok1_21520), UniProt A1ADA6, EC 2.4.2.53
  UDP-4-deoxy-4-formamido-beta-L-arabinose + di-trans,octa-cis-undecaprenyl phosphate = 4-deoxy-4-formamido-alpha-L-arabinopyranosyl di-trans,octa-cis-undecaprenyl phosphate + UDP [RHEA:27722]
  Location: Cell inner membrane; Multi-pass membrane protein
  Function: Catalyzes the transfer of 4-deoxy-4-formamido-L-arabinose from UDP to undecaprenyl phosphate. The modified arabinose is attached to lipid A and is required for resistance to polymyxin and cationic antimicrobial peptides.
  Evidence for the pathway: by sequence model
Member: Probable 4-deoxy-4-formamido-L-arabinose-phosphoundecaprenol deformylase ArnD, gene arnD (Ecok1_21540), UniProt A1ADA8, EC 3.5.1.n3
  4-deoxy-4-formamido-alpha-L-arabinopyranosyl di-trans,octa-cis-undecaprenyl phosphate + H2O = 4-amino-4-deoxy-alpha-L-arabinopyranosyl di-trans,octa-cis-undecaprenyl phosphate + formate [RHEA:27734]
  Function: Catalyzes the deformylation of 4-deoxy-4-formamido-L-arabinose-phosphoundecaprenol to 4-amino-4-deoxy-L-arabinose-phosphoundecaprenol. The modified arabinose is attached to lipid A and is required for resistance to polymyxin and cationic antimicrobial peptides.
  Evidence for the pathway: by sequence model
Member: Probable 4-amino-4-deoxy-L-arabinose-phosphoundecaprenol flippase subunit ArnE, gene arnE (Ecok1_21555), UniProt P0CB28
  Location: Cell inner membrane; Multi-pass membrane protein
  Function: Translocates 4-amino-4-deoxy-L-arabinose-phosphoundecaprenol (alpha-L-Ara4N-phosphoundecaprenol) from the cytoplasmic to the periplasmic side of the inner membrane.
  Evidence for the pathway: by sequence model
Member: Probable 4-amino-4-deoxy-L-arabinose-phosphoundecaprenol flippase subunit ArnF, gene arnF (Ecok1_21560), UniProt A1ADB0
  Location: Cell inner membrane; Multi-pass membrane protein
  Function: Translocates 4-amino-4-deoxy-L-arabinose-phosphoundecaprenol (alpha-L-Ara4N-phosphoundecaprenol) from the cytoplasmic to the periplasmic side of the inner membrane.
  Evidence for the pathway: by sequence model
Member: 2-dehydro-3-deoxyphosphooctonate aldolase, gene kdsA (Ecok1_11380), UniProt A1AAE2, EC 2.5.1.55
  D-arabinose 5-phosphate + phosphoenolpyruvate + H2O = 3-deoxy-alpha-D-manno-2-octulosonate-8-phosphate + phosphate [RHEA:14053]
  Location: Cytoplasm
  Evidence for the pathway: by sequence model

Pathway: lipopolysaccharide biosynthesis (bacterial outer membrane biogenesis) in Escherichia coli O1:K1 / APEC.
